Organism: Brassica rapa
Source: GreenCells
Tissue: leaf

Markers from single-cell data (lncRNA) (3):
- BRAP_LNC003892
- BRAP_LNC000754
- LOC117134144 (uncharacterized LOC117134144)

Cell type: Phloem, leaf
